GTR1 (SGD:S000004590)
GO-CAM causal activity model. Organism: Saccharomyces cerevisiae S288C.

Annotated activities:
- GTR1 has GTPase activity [PMID 22726655]
- GTR1 acts in subtelomeric heterochromatin formation [PMID 18258182]
- GTR1 acts in protein localization to vacuolar membrane (input TOR1) [PMID 25046117]
- GTR1 acts in positive regulation of TORC1 signaling (part of cellular response to amino acid stimulus) [PMID 26387955]
- GTR1 acts in phosphate ion transport [PMID 1620108]
- GTR1 acts in negative regulation of autophagy (part of cellular response to nitrogen starvation) [PMID 25046117]
- GTR1 acts in positive regulation of TORC1 signaling [PMID 19748353]
- GTR1 acts in transcription by RNA polymerase I [PMID 15937128]
- GTR1 acts in transcription by RNA polymerase III [PMID 15937128]
Other statements:
- GTR1 (located in cytoplasm) [PMID 10388807]
- GTR1 (located in fungal-type vacuole membrane) [PMID 15885099]
- GTR1 (located in late endosome membrane) [PMID 16732272]
- GTR1 (located in nucleus) [PMID 10388807]
- GTR1 (part of Gtr1-Gtr2 GTPase complex) [PMID 16143306]
- GTR1 (part of Ragulator complex) [PMID 16732272]